Complex: DNA synthesome complex, breast cancer MCF7 cells
Species: Homo sapiens
Database: CORUM
Description: This complex associates also with a not further characterized DNA helicase. SDS-PAGE analysis of the electroeluted DNA synthesome revealed the presence of at least 25 major polypeptides with molecular weights ranging from 20 to 240 kDa. Since the authors did not specify TOP2, we used TOP2A.
Functions: nucleus; DNA replication
Drugs: Synthetic activity of synthesome-mediated in vitro SV40 origin-dependent DNA synthesis is inhibited addition of gemcitabine (dFdC) and cytarabine (araC) (PMID: 10755321). Using a topoisomerase II activity assay, it was shown that etoposide inhibits the topoisomerase II activity of the DNA synthesome complex, breast cancer MCF7 cells (PMID: 11968016).
Cell line: MCF7 cells
Purification: cosedimentation through density gradient; ion exchange chromatography; blue native page
Reference: PMID 11968016

Subunits (23):
- POLD2 (DNA polymerase delta 2, accessory subunit): DNA polymerase delta subunit 2
- POLE4 (DNA polymerase epsilon 4, accessory subunit): DNA polymerase epsilon subunit 4
- PRIM1 (DNA primase subunit 1): DNA primase small subunit
- RFC1 (replication factor C subunit 1): Replication factor C subunit 1
- PRIM2 (DNA primase subunit 2): DNA primase large subunit
- POLD1 (DNA polymerase delta 1, catalytic subunit): DNA polymerase delta catalytic subunit
- TOP1 (DNA topoisomerase I): DNA topoisomerase 1
- POLE3 (DNA polymerase epsilon 3, accessory subunit): DNA polymerase epsilon subunit 3
- POLE (DNA polymerase epsilon, catalytic subunit): DNA polymerase epsilon catalytic subunit A
- POLA2 (DNA polymerase alpha 2, accessory subunit): DNA polymerase alpha subunit B
- PCNA (proliferating cell nuclear antigen): Proliferating cell nuclear antigen
- RPA3 (replication protein A3): Replication protein A 14 kDa subunit
- RFC4 (replication factor C subunit 4): Replication factor C subunit 4
- RFC2 (replication factor C subunit 2): Replication factor C subunit 2
- POLA1 (DNA polymerase alpha 1, catalytic subunit): DNA polymerase alpha catalytic subunit
- RPA1 (replication protein A1): Replication protein A 70 kDa DNA-binding subunit
- TOP2A (DNA topoisomerase II alpha): DNA topoisomerase 2-alpha
- RFC3 (replication factor C subunit 3): Replication factor C subunit 3
- RFC5 (replication factor C subunit 5): Replication factor C subunit 5
- POLD3 (DNA polymerase delta 3, accessory subunit): DNA polymerase delta subunit 3
- POLE2 (DNA polymerase epsilon 2, accessory subunit): DNA polymerase epsilon subunit 2
- POLD4 (DNA polymerase delta 4, accessory subunit): DNA polymerase delta subunit 4
- RPA2 (replication protein A2): Replication protein A 32 kDa subunit
